Organism: Homo sapiens
Assembly: Heterodimer

Components:
1. KRT71 (Keratin, type II cytoskeletal 71, UniProt Q3SY84), 1 copy
2. KRT25 (Keratin, type I cytoskeletal 25, UniProt Q7Z3Z0), 1 copy

Evidence: physical interaction evidence used in manual assertion (ECO:0000353); intact:EBI-24473201
References: PMID 26181054, PMID 32296183

Complex: Keratin-25 - Keratin-71 dimer complex
Complex Portal accession: CPX-5665
Also called: K25/K71 complex

Part of the intermediate filaments of the cytoskeleton. Mostly found in hair.

Properties: Acidic (type I) and basic (type II) keratin proteins bind each other to form acidic-basic heterodimers that have a tri-domain structure: a head, a central rod, and a tail domain. Heterodimers associate to make keratin filaments (heteropolymers).

Gene Ontology: keratin filament (GO:0045095)